Type: protein
Organism: Homo sapiens

Targets:
1. [this protein] up-regulates the quantity of 2'-deoxycytosine 5'-monophosphate(2-) (small molecule) by chemical modification. PMID 25215937
2. [this protein] up-regulates the quantity of ADP(3-) (small molecule) by chemical modification. PMID 25215937
3. [this protein] up-regulates the quantity of dTMP(2-) (small molecule) by chemical modification. PMID 25215937
4. [this protein] up-regulates the quantity of dUMP(2-) (small molecule) by chemical modification. PMID 25215937
5. [this protein] down-regulates the quantity of 2'-deoxycytidine (small molecule) by chemical modification. PMID 25215937
6. [this protein] down-regulates the quantity of 2'-deoxyuridine (small molecule) by chemical modification. PMID 25215937
7. [this protein] down-regulates the quantity of ATP(4-) (small molecule) by chemical modification. PMID 25215937
8. [this protein] down-regulates the quantity of thymidine (small molecule) by chemical modification. PMID 25215937

Regulator: TK2
Identifier: O00142
Protein name: Thymidine kinase 2, mitochondrial